A compound

## Properties
* Formula: C6H13O8P
* Exact mass: 244.0348
* Mol weight: 244.14

## Reactions
* this compound + H2O <=> 2-Deoxy-D-glucose + Orthophosphate (R02587, EC 3.1.3.68)

The compound described above: 2-Deoxy-D-glucose 6-phosphate
KEGG compound C06369

## Cross-references
* PubChem: 8605
* PDB-CCD: 0NZ[PDBj] D6G[PDBj]
* NIKKAJI: J818.256F
